AK8 (Homo sapiens): relations recorded in Comparative Toxicogenomics Database

AK8 is affected by S-(1,2-dichlorovinyl)-L-cysteine [PMID 35811015]; aflatoxin B1 [PMID 32234424]; benzo[a]pyrene [PMID 22228805, 30157460, 32234424]; bisphenol A [PMID 31601247]; cisplatin [PMID 27392435]; fulvestrant [PMID 31601247]; iron dichloride [PMID 35984750]; lipopolysaccharide [PMID 35811015]; silicon dioxide [PMID 25895662]; sodium dodecyl sulfate [PMID 31734321]; trichostatin A [PMID 28542535]; valproic acid [PMID 29154799].